SCH 23390
Cavia porcellus, Comparative Toxicogenomics Database, MeSH C534628

SCH 23390 results in decreased expression of protein:
- FCGR2B (PMID 10075867)
